Crls1 (MGI:MGI:1913836)
GO-CAM causal activity model. Organism: Mus musculus.

Other statements:
- Crls1 (located in mitochondrion) [PMID 18614015]